MNXR180472: Dihydropterin Pyrophosphokinase

Reaction: ATP + 6-hydroxymethyl-7,8-dihydropterin = Dihydropterin-CH2OH-Pyrophosphate + AMP
Not balanced or not checked.
EC numbers: 2.7.6.3 (2-amino-4-hydroxy-6-hydroxymethyldihydropteridine diphosphokinase)

The same reaction in each source database:
- ModelSEED rxn33972 (Dihydropterin Pyrophosphokinase; JM_Cre_328): ATP + 6-hydroxymethyl dihydropterin = AMP + Dihydropterin-CH2OH-Pyrophosphate
